Hippo, TGFB/SMAD, Wnt/Beta-Catenin, JAK/STAT, and NOTCH by Long Non-Coding RNAs in Pancreatic Cancer
Regulation of Hippo, TGFβ/SMAD, Wnt/β-Catenin, JAK/STAT, and NOTCH by Long Non-Coding RNAs in Pancreatic Cancer. Ammad Ahmad Farooqi, et al. Front Oncol. 2021;11:657965. PMC8220219, F4

Different proteins transcriptionally upregulated the expression of various lncRNAs. (A) SMAD2 transcriptionally upregulated MACC1-AS1. MACC1-AS1 stabilized and promoted pyruvate kinase M2-driven phosphorylation of NOTCH1. Oncogenic NOTCH1 pathway was activated by MACC1-AS1 through pyruvate kinase M2. (B) MTA2TR and ATF3 assembled in the nucleus and stimulated the expression of MTA2. MTA2 stabilized HIF protein and consequently HIF transcriptionally activated MTA2TR. (C) BX111 was transcriptionally stimulated by HIF-1α. Furthermore, BX111 facilitated the binding of YB1 to promoter region of ZEB1.

Text mining of the figure suggests these Homo sapiens genes: SMAD2, MTA2, ATF3
